Sumf2 (MGI:MGI:1915152)
Organism: Mus musculus
Type: Gene Ontology causal activity model

Annotated activities:
- Sumf2 has identical protein binding; input Sumf2 [PMID 15962010]
- Sumf2 has protein binding; input Sgsh [PMID 15962010]
- Sumf2 has protein binding; input Sumf1 [PMID 15962010]
- Sumf2 has protein binding; input Ids [PMID 15962010]